Organisms with evidence: Geobacillus thermodenitrificans NG80-2
Source: MetaCyc

Reactions in order:
1. anthranilate + oxygen + FADH2 => H+ + 3-hydroxyanthranilate + H2O + FAD (EC 1.14.14.8)
   enzyme: anthranilate hydroxylase [Geobacillus thermodenitrificans], encoded by GTNG_3160

Genes (1): GTNG_3160

This is the pathway anthranilate degradation IV (aerobic)

Identifier: PWY-6504
Pathway class: 2-Aminobenzoate Degradation
Expected taxonomic range: Eukaryota; Bacteria
References: PMID 18378589, 19942660

Summary:
General Background

Four types of aromatic compounds degradation pathways are thought to occur in different types of bacteria:

Aerobic organisms take advantage of the availability of molecular oxygen, and use oxygenases that introduce hydroxyl groups and cleave the aromatic ring. These pathways usually lead to a few central intermediates such as catechol, protocatechuate, and gentisate (see anthranilate degradation I (aerobic)).

Facultative aerobes utilize two types of pathways, depending on the availability of oxygen. When oxygen is present, these organisms use the so-called "hybrid" type of aerobic metabolism for some aromatic compounds, including benzoate, anthranilate and phenylacetate. These pathways use coenzyme A to activate and form thioesters of the substrates, followed by an oxygenase/reductase step to dearomatize (but not cleave) the ring. Cleavage of the dearomatized ring does not require oxygen (see anthranilate degradation II (aerobic)). Under anaerobic conditions, facultative aerobes and phototrophs use a reductive aromatic metabolism. The aromatic compounds are activated by coenzyme A to an active intermediate that can be transformed to important central intermediate such as benzoyl-CoA. Reduction of the aromatic ring of benzoyl-CoA is catalyzed by benzoyl-CoA reductase and is driven by the hydrolysis of 2 ATP molecules (see anthranilate degradation III (anaerobic)).

Strict anaerobes utilize a completely different and not well characterized benzoyl-coenzyme A reductase that does not utilize ATP [PMID 18378589].

About This Pathway

Geobacillus thermodenitrificans NG80-2 degrades L-tryptophan to acetyl-CoA via the intermediates anthranilate and 3-hydroxyanthranilate. While L-tryptophan degradation via 3-hydroxyanthranilate is well documented in eukaryotes (although via a different pathway, as documented in pathway L-tryptophan degradation III (eukaryotic)), this is an unusual route for bacteria [PMID 19942660].

The key enzyme of the pathway, which converts anthranilate to 3-hydroxyanthranilate, is anthranilate hydroxylase. The gene encoding the protein has been cloned, expressed in Escherichia coli and purified, and was shown to be an FAD-dependent hydroxylase. The GTNG_3160 gene that encodes the enzyme is found in a cluster that also contains two additional genes that encode a riboflavin kinase/FMN adenylyltransferase and an FAD reductase, which together provide FAD for the hydroxylase [PMID 19942660].
